Protein: GAB2 (GRB2 associated binding protein 2)
Organism: Homo sapiens
Source: PhosphoSitePlus regulatory sites
Protein type: Adaptor/scaffold
UniProt: Q9UQC2

Modified sites with a known effect (11):
- S159 phosphorylation: LLRERKSsAPSHSSQ | function: molecular association, regulation | process: cell growth, altered | protein binding: HER2 (disrupted); SHC1 (disrupted) | note: Introduction of the S159A mutation markedly enhanced HRG-stimulated tyrosine phosphorylation of Gab2. A global amplification of HRG-induced tyrosine phosphorylation was observed in cells expressing S159A Gab2. | PMID 11782427
- S210 phosphorylation: AENARSAsFSQGTRA | function: molecular association, regulation; intracellular localization; activity, inhibited; phosphorylation | process: cell growth, altered | protein binding: 14-3-3 beta (induced); SHC1 (disrupted); GRB2 (disrupted); EGFR (disrupted) | PMID 19172738
- Y266 phosphorylation: TEFRDSTyDLPRSLA | function: molecular association, regulation | protein binding: CRKL (induced) | PMID 11334882
- Y293 phosphorylation: ETDNEDVyTFKTPSN | function: molecular association, regulation | protein binding: CRKL (induced) | PMID 11334882
- T391 phosphorylation: ATIPRRNtLPAMDNS | function: molecular association, regulation; intracellular localization; activity, inhibited; phosphorylation | process: cell growth, altered | protein binding: 14-3-3 beta (induced); SHC1 (disrupted); GRB2 (disrupted); EGFR (disrupted) | PMID 19172738
- Y452 phosphorylation: STNSEDNyVPMNPGS | function: molecular association, regulation | protein binding: PIK3R1 (induced) | PMID 11334882
- Y476 phosphorylation: GDNSQSVyIPMSPGA | function: molecular association, regulation | protein binding: PIK3R1 (induced) | PMID 11334882
- Y584 phosphorylation: SGDSEENyVPMQNPV | function: molecular association, regulation | protein binding: PIK3R1 (induced) | PMID 11334882
- Y614 phosphorylation: KSTGSVDyLALDFQP | function: molecular association, regulation; phosphorylation | process: cell cycle regulation; transcription, altered | protein binding: SHP-2 (effect not reported); SHP-2 (induced) | note: Binding of SHP-2 activates the MAPK pathway and transcription. | PMID 11334882; 11572860; 15170389; 18644434; 23980151
- S623 phosphorylation: ALDFQPSsPSPHRKP | function: molecular association, regulation | protein binding: SHP-2 (disrupted) | note: Phosphorylation of this site decreases Gab2 interaction with SHP-2, but leads to increased SHP-2 phosphorylation and activation;  also increased phosphorylation of ERK, but decreased activation of STAT5. | PMID 15356145
- Y643 phosphorylation: TSDEKVDyVQVDKEK | function: molecular association, regulation; phosphorylation | process: cell cycle regulation; transcription, altered | protein binding: SHP-2 (induced) | note: activates Erk1/2 and regulates cells proliferation; Binding of SHP-2 activates the MAPK pathway and transcription. | PMID 15170389; 18644434; 23980151
